Lactaldehyde dehydrogenase (aldA, b1415, UniProt P25553); also called Aldehyde dehydrogenase A, Glycolaldehyde dehydrogenase

Organism: Escherichia coli K-12 MG1655
EC: 1.2.1.22, 1.2.1.21
General function: Involved in oxidoreductase activity
Specific function: Acts on lactaldehyde as well as other aldehydes

Reactions
NAD + Water + (S)-lactaldehyde + Lactaldehyde => NADH + 2 Hydrogen ion + L-Lactic acid

Pathways
Microbial metabolism in diverse environments (ec01120); Pyruvate metabolism (ec00620)

Metabolites
(S)-Lactaldehyde; Glycolaldehyde; Glycolate; Glycolic acid; Hydrogen ion; L-Lactic acid; Lactaldehyde; NAD; NADH; Pyruvaldehyde; Pyruvic acid; Water

Gene Ontology
Function: catalytic activity; oxidoreductase activity
Process: metabolic process; oxidation reduction

References
PMID 9097039, PMID 3308886, PMID 9278503, PMID 6345530, PMID 16738553, PMID 1917845, PMID 9298646